A-factor γ-butyrolactone biosynthesis

Organisms with evidence: Streptomyces griseus, Streptomyces coelicolor A3(2), Streptomyces griseus subsp. griseus NBRC 13350
Source: MetaCyc
The source copy stores no step order; order and directions below are inferred from shared metabolites.

Reaction steps:
1. an 8-methyl-3-oxononanoyl-[acp] + glycerone phosphate => 2-oxo-3-(phosphooxy)propyl 8-methyl-3-oxononanoate + a soluble [acyl-carrier protein] (EC 2.3.1.277; RXN-18614)
   enzyme: 2-oxo-3-(phosphooxy)propyl 8-methyl-3-oxononanoate synthase [Streptomyces griseus], encoded by afsA (P18394)
   enzyme: 2-oxo-3-(phosphooxy)propyl 8-methyl-3-oxononanoate synthase [Streptomyces coelicolor], encoded by scbA (SCO6266)
2. 2-oxo-3-(phosphooxy)propyl 8-methyl-3-oxononanoate => [4-(6-methylheptanoyl)-5-oxo-2H-furan-3-yl]methyl phosphate + H2O (RXN-18613; spontaneous)
3. [4-(6-methylheptanoyl)-5-oxo-2H-furan-3-yl]methyl phosphate + NADPH + H+ => 2-isocapryloyl-3S-(phosphooxy)methyl-γ-butyrolactone phosphate + NADP+ (EC 1.3.1.113; RXN-18612)
   enzyme: [4-(6-methylheptanoyl)-5-oxo-2H-furan-3-yl]methyl phosphate reductase [Streptomyces griseus], encoded by bprA (SGR_6890)
   enzyme: [4-alkanoyl-5-oxo-2H-furan-3-yl]methyl phosphate reductase [Streptomyces coelicolor], encoded by scbC (Q9RKS7)
4. 2-isocapryloyl-3S-(phosphooxy)methyl-γ-butyrolactone phosphate + H2O => 2-isocapryloyl-3R-hydroxymethyl-γ-butyrolactone + phosphate (EC 3.1.3.-; RXN-18611)
   no enzyme is linked to this step in the database

Genes (4): afsA, scbA, bprA, scbC

Identifier: PWY-7878
Synonyms: A-factor γ-butyrolactone biosynthesis,2-isocapryloyl-3R-hydroxymethyl-γ-butyrolactone biosynthesis; (4R)-4-(hydroxymethyl)-3-(6-methylheptanoyl)oxolan-2-one biosynthesis
Pathway class: γ-butyrolactone biosynthesis
Expected taxonomic range: Actinomycetia
